Pathway figure: Heterogeneity and Functions of Tumor-Infiltrating Antibody Secreting Cells: Lessons from Breast, Ovarian, and Other Solid Cancers
Paper: Heterogeneity and Functions of Tumor-Infiltrating Antibody Secreting Cells: Lessons from Breast, Ovarian, and Other Solid Cancers. Yasmine Lounici, et al. Cancers (Basel). 2022 Oct;14(19):4800. PMC9563085, F2
Possible Homo sapiens genes, matched automatically to the figure's text: CD8A, CD8B, CD79A, IGHG3, SPACA9, SPG21, FCGRT, C5, C5AR1, C3, ERVK-2

Caption: Mechanisms of action of antibodies in cancer. Antibodies can use several mechanisms to suppress (1–4) or promote (5–7) tumor growth. (1) Certain subclasses of antibodies can mediate tumor cell killing by ADCC mediated by NK cells, ADCP by macrophages, trogoptosis by neutrophils, and CDC. (2) Capture of antibody/antigen complex by DC can prime anti-tumor immunity through antigen cross-presentation to CD8+ T cells. (3) Transcytosis of dimeric IgA in tumor cells increases their sensitivity to CD8+ T cell-mediated cytotoxicity. (4) Direct modulation of target antigen function leading to tumor cell dysfunction/elimination. (5) Modulation of tumor antigens leading to survival/proliferation of tumor cells. (6) IgG4, scIgG1, and IgA can suppress the effector functions of cytotoxic antibody isotypes. IgG4 compete with IgG1 for FcγR binding. ScIgG1 has a reduced ability to induce ADCC compared to IgG1. IgA inhibits NK-dependent ADCC mediated by IgG1/IgG3. (7) IgG-antigen immune complexes can induce tumor-promoting inflammation by stimulation of macrophages and mast cells and/or by the activation of the classical complement pathway and the release of pro-inflammatory anaphylatoxins.
